HYAL1 (Homo sapiens): relations recorded in Comparative Toxicogenomics Database
This database curates links between chemicals and genes. Its gene-to-gene pairs are inferred by rule, often only because both genes are linked to the same chemical, so the cited papers may not show a direct effect.

HYAL1 is affected by 1,4-phenylenediamine [PMID 31226360]; 1-chloro-2,4-dinitrobenzene [PMID 31226360]; 2,3,7,8-tetrachlorodibenzodioxine [PMID 12377990]; 5-aza-2'-deoxycytidine [PMID 25922126]; Arsenic [PMID 25304211, 25922126]; Arsenic Trioxide [PMID 20458559, 22521957]; BKM120 [PMID 36139627]; CGP 52608 [PMID 28238834]; N(alpha)-methyl-L-tryptophan [PMID 31054353]; Resveratrol [PMID 23557933]; Yessotoxin [PMID 30679557]; aflatoxin B1 [PMID 20106945, 27153756]; benzo[a]pyrene [PMID 27901495, 32234424]; bis(2-chloroethyl) sulfide [PMID 25102026]; bisphenol A [PMID 30903817]; cadmium atom [PMID 25922126]; cisplatin [PMID 27392435]; cobalt dichloride [PMID 19376846]; copper(II) sulfate [PMID 19549813]; cyclosporin A [PMID 20106945, 25562108]; doxorubicin [PMID 29803840]; entinostat [PMID 27188386]; folic acid [PMID 21867686]; iron dichloride [PMID 35984750]; paracetamol [PMID 29067470].
HYAL1 is affected by phenobarbital [PMID 19159669]; propanal [PMID 26079696]; silicon dioxide [PMID 25895662]; sodium arsenite [PMID 12377979]; sotorasib [PMID 36139627]; sunitinib [PMID 31533062]; torkinib [PMID 30679557]; trametinib [PMID 36139627]; valproic acid [PMID 17292431, 25979313, 29154799].
HYAL1 is in a complex with RORA.